Organism: Albidiferax ferrireducens (strain ATCC BAA-621 / DSM 15236 / T118) (Rhodoferax ferrireducens)

Sub-pathway: pyridoxal 5'-phosphate from pyridoxamine 5'-phosphate
Step 1 of 1: Pyridoxine/pyridoxamine 5'-phosphate oxidase, gene pdxH (Rfer_2059), UniProt Q21WR9, EC 1.4.3.5
  pyridoxamine 5'-phosphate + O2 + H2O = pyridoxal 5'-phosphate + H2O2 + NH4(+) [RHEA:15817]
  pyridoxine 5'-phosphate + O2 = pyridoxal 5'-phosphate + H2O2 [RHEA:15149]
  Cofactors: FMN
  Function: Catalyzes the oxidation of either pyridoxine 5'-phosphate (PNP) or pyridoxamine 5'-phosphate (PMP) into pyridoxal 5'-phosphate (PLP).
  Evidence for the pathway: by sequence model

Sub-pathway: pyridoxal 5'-phosphate from pyridoxine 5'-phosphate
Step 1 of 1: Pyridoxine/pyridoxamine 5'-phosphate oxidase, gene pdxH (Rfer_2059), UniProt Q21WR9, EC 1.4.3.5
  pyridoxamine 5'-phosphate + O2 + H2O = pyridoxal 5'-phosphate + H2O2 + NH4(+) [RHEA:15817]
  pyridoxine 5'-phosphate + O2 = pyridoxal 5'-phosphate + H2O2 [RHEA:15149]
  Cofactors: FMN
  Function: Catalyzes the oxidation of either pyridoxine 5'-phosphate (PNP) or pyridoxamine 5'-phosphate (PMP) into pyridoxal 5'-phosphate (PLP).
  Evidence for the pathway: by sequence model

Pathway: pyridoxal 5'-phosphate salvage (cofactor metabolism) in Albidiferax ferrireducens (strain ATCC BAA-621 / DSM 15236 / T118) (Rhodoferax ferrireducens).
